Paper: PMC3210618
Pathway figure: Synthesis began with a straightforward sequence that produced 56 from 44 (), in turn available from glucose in 3 steps
